Type 1 fimbriae regulatory protein FimB (fimB, b4312, UniProt P0ADH5)

Organism: Escherichia coli K-12 MG1655
General function: transcription, DNA-templated
Specific function: FimB is one of the 2 regulatory proteins which control the phase variation of type 1 fimbriae in E.coli. These proteins mediate the periodic inversion of a 300bp DNA segment that harbors the promoter for the fimbrial structural gene, FimA. FimB switches FimA on.

Gene Ontology:
Function: cellular response to DNA damage stimulus; DNA binding; DNA integration; DNA recombination; regulation of transcription, DNA-templated; transcription, DNA-templated